# four and a half LIM domains protein 5
KEGG ortholog K24415
Symbol: FHL5, ACT

## Functional classification
KEGG Orthology (KO) > Brite Hierarchies > Protein families: signaling and cellular processes > Domain-containing proteins not elsewhere classified
Domain-containing proteins not elsewhere classified > LIM domain-containing proteins > FHL family proteins

## Genes in model organisms
Homo sapiens (human): FHL5
Mus musculus (house mouse): Fhl5
Rattus norvegicus (rat): Fhl5
Danio rerio (zebrafish): fhl5

## References
Palermo I et al. Cloning and expression of activator of CREM in testis in human testicular tissue. Biochem Biophys Res Commun 283:406-11 (2001) doi:10.1006/bbrc.2001.4805
